Signaling without Hh ( Hedgehog signaling pathway )

Organism: Homo sapiens
Source: INOH (Pathway Commons 12) MI0026255; GO: smoothened signaling pathway (GO:0007224)

Contains the pathways:
- Gli processing signaling ( Hedgehog signaling pathway ) (followed by: )

Evidence (PubMed): 17303409, 17102630, 19081070, 19147008

Steps, following the curated links (steps without a link are placed after those that make their inputs):

Reaction 1: Translocation
Reaction: Gli3R {fragment at 1-740} [cytosol] → Gli3R {fragment at 1-740} [nucleus]
Where:
  Gli3R: any of GLI3
Evidence (PubMed): 19147008

Reaction 2: Binding
Reaction: Su(fu) + Gli → Su(fu):Gli
Location: cytosol
Where:
  Su(fu): any of SUFU
  Gli: any of GLI3, GLI1, GLI2
  Su(fu):Gli = complex of Su(fu), Gli
Evidence (PubMed): 17062662

Reaction 3: Inactivation
Reaction: Smo_act → Smo
Location: plasma membrane (integral to plasma membrane)
Regulated by: Ptc1
Where:
  Smo_act: any of SMO
  Smo: any of SMO
  Ptc1: any of PTCH1
Evidence (PubMed): 17182898, 19081070, 17916724, 12192414, 19147008, 8906787, 17062662

Genes (sub-pathways included) (21): BTRC, CDKN1A, CDKN1B, CDKN1C, CDKN2A, CDKN2B, CDKN2C, CDKN2D, CUL1, GLI1, GLI2, GLI3, GSK3B, IMR_0000971, PRKACA, PRKACB, PRKACG, PTCH1, SKP1, SMO, SUFU